Indeterminate - There is no evidence for or against this genes role as a TF;Other
Organism: Homo sapiens
Source: Lambert2018, tfcat annot

Members (8):
ARID3C, DPF2, LZTFL1, SON, SOX14, TOX, ZFP64, ZMYND10